How is the Brain Renin-Angiotensin System Regulated?
How is the Brain Renin-Angiotensin System Regulated?. Pablo Nakagawa, et al. Hypertension. ;70(1):10-18. PMC5511499, Figure 4

Prorenin binding to PRR results in the generation of Angiotensin (Ang) peptides and the subsequent activation of angiotensin type 1 receptors (AT1R). Ang-II binding to AT1R initiates G protein-coupled receptor (GPCR)-dependent and –independent (β-arrestin) signaling. The binding of renin or prorenin to PRR can also induce Ang-II independent signaling pathways such as phosphoinositide 3-kinase (PI3K)/Akt, ERK1/2 and mitogen-activated protein kinases (MAPK), which subsequently activate several pro-inflammatory and pro-fibrotic genes. PRR was also reported to be involved in the activation of canonical wnt/β-catenin signaling pathway because the acidification of the signaling endosome subsequent to the internalization of Fizzled (Fz) and low-density lipoprotein receptor-related protein (LRP5/5) requires both PRR and V-ATPases.

Automatic matches of the figure's words to Homo sapiens gene names (unchecked): ACE, AGT, LRP5, CTNNB1
